Pathway: heme O biosynthesis
Organism: Methylobacterium radiotolerans (strain ATCC 27329 / DSM 1819 / JCM 2831 / NBRC 15690 / NCIMB 10815 / 0-1)

Class: Porphyrin-containing compound metabolism

Sub-pathway: heme O from protoheme
Step 1 of 1: Protoheme IX farnesyltransferase, gene ctaB (Mrad2831_0031), UniProt B1M595, EC 2.5.1.141
  heme b + (2E,6E)-farnesyl diphosphate + H2O = Fe(II)-heme o + diphosphate [RHEA:28070]
  Location: Cell inner membrane; Multi-pass membrane protein
  Function: Converts heme B (protoheme IX) to heme O by substitution of the vinyl group on carbon 2 of heme B porphyrin ring with a hydroxyethyl farnesyl side group.
  Evidence for the pathway: by sequence model
